Pathway: tetrahydrofolate interconversion
Organism: Flavobacterium psychrophilum (strain ATCC 49511 / DSM 21280 / CIP 103535 / JIP02/86)

Class: One-carbon metabolism

Member: Bifunctional protein FolD, gene folD (FP1475), UniProt A6GZM5, EC 1.5.1.5, 3.5.4.9
  (6R)-5,10-methylene-5,6,7,8-tetrahydrofolate + NADP(+) = (6R)-5,10-methenyltetrahydrofolate + NADPH [RHEA:22812]
  (6R)-5,10-methenyltetrahydrofolate + H2O = (6R)-10-formyltetrahydrofolate + H(+) [RHEA:23700]
  Function: Catalyzes the oxidation of 5,10-methylenetetrahydrofolate to 5,10-methenyltetrahydrofolate and then the hydrolysis of 5,10-methenyltetrahydrofolate to 10-formyltetrahydrofolate.
  Evidence for the pathway: by sequence model
Member: Serine hydroxymethyltransferase, gene glyA (FP0681), UniProt A6GXG2, EC 2.1.2.1
  (6R)-5,10-methylene-5,6,7,8-tetrahydrofolate + glycine + H2O = (6S)-5,6,7,8-tetrahydrofolate + L-serine [RHEA:15481]
  Cofactors: pyridoxal 5'-phosphate
  Location: Cytoplasm
  Function: Catalyzes the reversible interconversion of serine and glycine with tetrahydrofolate (THF) serving as the one-carbon carrier. This reaction serves as the major source of one-carbon groups required for the biosynthesis of purines, thymidylate, methionine, and other important biomolecules. Also exhibits THF-independent aldolase activity toward beta-hydroxyamino acids, producing glycine and aldehydes, via a retro-aldol mechanism.
  Evidence for the pathway: by sequence model
